Barbiturates
Homo sapiens, Comparative Toxicogenomics Database, MeSH D001463

Barbiturates results in increased expression of:
- CYP3A4 (PMID 15554232)

Interactions in context:
- Barbiturates inhibits the reaction [SLC2A1 protein results in increased transport of Glucose] (PMID 18455367)
